RPS27A (Homo sapiens): relations recorded in Comparative Toxicogenomics Database
Pathway Commons computed the links between genes from records about chemicals. Many just mean that two genes share a chemical or a treatment in the cited papers.

RPS27A changes the state of MDM2 [PMID 30272249]; TP53 [PMID 30272249].
RPS27A has its state changed by AQP7 [PMID 11972053, 32406909]; AQP9 [PMID 11972053, 19341753, 32406909]; AS3MT [PMID 28537708, 32406909]; CTSL [PMID 23968587, 32406909]; FLOT1 [PMID 22669515, 25895662]; FLOT2 [PMID 22669515, 25895662]; GSTO1 [PMID 16930657, 32406909]; OGA; PNP [PMID 12928150, 19248796, 32406909]; SLCO1B1 [PMID 16479312, 32406909].
RPS27A is affected by 17beta-estradiol [PMID 23019147]; Arsenic Trioxide [PMID 20458559]; CGP 52608 [PMID 28238834]; Cuprizon [PMID 34122009]; FR900359 [PMID 37730182]; Lactic Acid [PMID 30851411]; Nicotine [PMID 30272249]; acetylsalicylic acid [PMID 15928584]; all-trans-retinoic acid [PMID 33167477]; arsenite(3-) [PMID 32406909]; atrazine [PMID 22378314, 22982499, 31315571]; azaspiracid [PMID 28939011]; azoxystrobin [PMID 33512557]; benzatropine [PMID 34122009]; bisphenol A [PMID 29275510, 30903817, 33376534, 34186270, 35041872, 35598803]; cadmium dichloride [PMID 26558471]; caffeine [PMID 35688186]; cannabidiol [PMID 31801206]; chloropicrin [PMID 26352163]; crocidolite asbestos [PMID 29553831]; dicrotophos [PMID 28302478]; dinophysistoxin 1 [PMID 28939011]; enzalutamide [PMID 30940724]; enzyme inhibitor [PMID 23301498]; fenpyroximate [PMID 33512557].
RPS27A is affected by haloperidol [PMID 34122009]; hydralazine [PMID 17183730]; ivermectin [PMID 32959892]; picoxystrobin [PMID 33512557]; potassium dichromate [PMID 11678601]; pyrimidifen [PMID 33512557]; retinoid [PMID 28886987]; rotenone [PMID 33512557]; silicon dioxide [PMID 25895662]; valproic acid [PMID 17183730]; vorinostat [PMID 27188386].
RPS27A is in a complex with G3BP1; RORA.